MNXR138066: Ascorbic acid oxidase

Reaction: 2 superoxide (MNXM1107906) + 3 H(+) (MNXM1) + L-ascorbate (MNXM727871) = L-dehydroascorbic acid (MNXM1108062) + 2 H2O2 (MNXM732620)
Mass and charge balanced.
Compounds:
- superoxide (MNXM1107906; chebi:18421), O2, charge -1, SMILES [O][O-]
- H(+) (MNXM1; mnx:PROTON), H, charge 1, SMILES [H+]
- L-ascorbate (MNXM727871; chebi:38290), C6H7O6, charge -1, SMILES O=C1O[C@H]([C@@H](O)CO)C([O-])=C1O
- L-dehydroascorbic acid (MNXM1108062; chebi:27956), C6H6O6, charge 0, SMILES O=C1O[C@H]([C@@H](O)CO)C(=O)C1=O
- H2O2 (MNXM732620; chebi:16240), H2O2, charge 0, SMILES [H]OO[H]

The same reaction in each source database:
- BiGG ASCBOX (Ascorbic acid oxidase): 2 Hydrogen peroxide + Dehydroascorbate = 2 H+ + 2 Superoxide anion + L-Ascorbate
- BiGG ASCBOX_1 (Ascorbic Acid Oxidase): 2 Hydrogen peroxide + Dehydroascorbate = 3 H+ + 2 Superoxide anion + L-Ascorbate
- VMH ASCBOX: 3 h + L-ascorbate + 2 superoxide => 2 Hydrogen peroxide + dehydroascorbide(1-)
